D-arginase
EC 3.5.3.10
Class: Hydrolases > Acting on carbon-nitrogen bonds, other than peptide bonds > In linear amidines
Systematic name: D-arginine amidinohydrolase

## Reaction
* D-arginine + H2O = D-ornithine + urea

## Reactions in KEGG
* D-Arginine + H2O <=> D-Ornithine + Urea (R02458)

## Substrates
* D-arginine; H2O

## Products
* D-ornithine; urea

## Pathways
* D-Amino acid metabolism (map00470)
* Metabolic pathways (map01100)

## Orthologs
* guanidinobutyrase / D-arginase (gbh, K25365)

## History
* EC 3.5.3.10 created 1972

## References
* Nadai Y. Arginase. II. Distribution and properties of D-arginase. J Biochem (Tokyo) 45:1011-1020 (1958)
